Relations of Homo sapiens ETNK1 in Recon X, through Pathway Commons
These relations were computed from reaction records, so a cited paper may support only one of the underlying steps.

ETNK1 catalyses a step that follows the step catalysed by PTDSS2 [PMID 9642289, 11044454, 19014349, 19915674].
ETNK1 catalyses a step that precedes the step catalysed by ALDH1A3 [PMID 5498429]; ALDH3A1 [PMID 5498429]; ALDH3B1 [PMID 5498429]; ALDH3B2 [PMID 5498429]; PCYT2 [PMID 9083101, 11044454, 18583706, 19915674].
ETNK1 controls consumption of ethanolaminium(1+) [PMID 11044454].
ETNK1 controls production of O-phosphonatoethanaminium(1-) [PMID 11044454].